EC 2.1.1.312: 25S rRNA (uracil2843-N3)-methyltransferase (BRENDA)
Reaction: S-adenosyl-L-methionine + uracil2843 in 25S rRNA = S-adenosyl-L-homocysteine + N3-methyluracil2843 in 25S rRNA
Class: Transferases > Transferring one-carbon groups > Methyltransferases
Synonyms: BMT6, YLR063W

Protein:
- BMT6 (Q12291); Saccharomyces cerevisiae, Saccharomyces cerevisiae ATCC 204508 [Sharma 2014]

Natural substrates and products:
- S-adenosyl-L-methionine + uracil2843 in 25S rRNA -> S-adenosyl-L-homocysteine + N3-methyluracil2843 in 25S rRNA; Saccharomyces cerevisiae, Saccharomyces cerevisiae ATCC 204508 [Sharma 2014]

Function:
- malfunction (loss of bmt6 does not impair the growth of the cells at 30°C, 37°C and 19°C on YPD media respectively. The loss of bmt6 does not exhibit any hypersensitivity to paromomycin and anisomycin. The absence of the N3-methyluracil2843 modification does not disturb ribosomal stoichiometry and affect translation); Saccharomyces cerevisiae [Sharma 2014]

Localisation:
- cytoplasm (Bmt6 is localized predominantly in the cytoplasm); Saccharomyces cerevisiae [Sharma 2014]

Cloning:
- plasmid pSH25 carrying N terminal 6xHis-Smt3tagged Bmt6, is constructed using pPK591 by gap repair. For overexpression, BL21 (DE3) cells are transformed with isolated plasmids and grown in LB medium containing 100 mg/ml ampicillin at 37°C to an OD600 of 0.6; Saccharomyces cerevisiae [Sharma 2014]

Purification:
- His-tagged enzyme is purified by Nickel-NTA metal affinity chromatography; Saccharomyces cerevisiae [Sharma 2014]

Names used:
- BMT6; Saccharomyces cerevisiae [Sharma 2014]
- YLR063W (locus name); Saccharomyces cerevisiae [Sharma 2014]

References:
[Sharma 2014] Sharma, S.; Yang, J.; Duettmann, S.; Watzinger, P.; Koetter, P.; Entian, K.D. Identification of novel methyltransferases, Bmt5 and Bmt6, responsible for the m3U methylations of 25S rRNA in Saccharomyces cerevisiae (2014), Nucleic Acids Res., 42, 3246-3260.